Glycine and Serine Metabolism in an organism that the file does not name
Subsystem of OptFlux repository model iSR432, a genome-scale metabolic model of an organism that the file does not name. It holds 5 reactions.

- ATP C10H12N5O13P3 + ser-L + TRNA(Ser) => AMP C10H12N5O7P + Diphosphate + L-Seryl-tRNA(Ser) in the cytosol. Seryl-tRNAsynthetase (EC 6.1.1.11), no gene assigned.
- L-Aspartate 4-semialdehyde + H+ + NADPH => hom-L + NADP+ in the cytosol. homoserinedehydrogenase(NADP),irreversible (EC 1.1.1.3), no gene assigned.
- Acetyl-CoA + Glycine <=> L-2-Amino-3-oxobutanoate + CoA in the cytosol. glycineC-acetyltransferase (EC 2.3.1.29), no gene assigned.
- ATP C10H12N5O13P3 + Glycine + TRNA(Gly) => AMP C10H12N5O7P + Glycyl-tRNA(Gly) + Diphosphate in the cytosol. Glycyl-tRNAsynthetase (EC 6.1.1.14), no gene assigned.
- L-Aspartate 4-semialdehyde + H+ + NADH => hom-L + NAD+ in the cytosol. homoserinedehydrogenase(NADH),irreversible (EC 1.1.1.3), no gene assigned.